toosendanin
Canis lupus familiaris, Comparative Toxicogenomics Database, MeSH C036454

Toosendanin results in increased expression of mRNA:
- BAX, TP53 (PMID 36809669)

Toosendanin results in increased expression of protein:
- BAX, TP53 (PMID 36809669)

Toosendanin results in increased cleavage of protein:
- CASP3, CASP9 (PMID 36809669)

Toosendanin results in decreased expression of mRNA:
- BCL2 (PMID 36809669)

Toosendanin results in decreased expression of protein:
- BCL2 (PMID 36809669)

Interactions in context:
- toosendanin results in increased expression of and affects the localization of CYCS protein (PMID 36809669)

Effects on cell and tissue processes:
- toosendanin results in increased apoptotic process, in Mammary Glands, Animal, Cell Line, Tumor (PMID 36809669)
- toosendanin results in decreased cell chemotaxis, in Mammary Glands, Animal, Cell Line, Tumor (PMID 36809669)
- toosendanin results in decreased cell population proliferation, in Mammary Glands, Animal, Cell Line, Tumor (PMID 36809669)
- toosendanin results in decreased cellular metabolic process, in Mammary Glands, Animal, Cell Line, Tumor (PMID 36809669)
- toosendanin results in increased release of cytochrome c from mitochondria, in Mammary Glands, Animal, Cell Line, Tumor (PMID 36809669)
- toosendanin results in decreased wound healing, spreading of cells, in Mammary Glands, Animal, Cell Line, Tumor (PMID 36809669)
